Relations of Homo sapiens MIR4534 in Comparative Toxicogenomics Database, through Pathway Commons

MIR4534 is affected by Lactic Acid [PMID 30851411]; cyclosporin A [PMID 27989131]; toluene [PMID 28245982].